pole4 and pole3 necessary for chromosomal DNA replication in Xenopus
GO-CAM causal activity model. Organism: Xenopus laevis.
with input from cdc45 gins1 and topbp1 (immunoprecipitation evidence)

Activities:
1. activity of pole3.L [deletion mutation phenotypic: PMID 16925818]
   is causally upstream of, positive effect (+) DNA replication [deletion mutation phenotypic: PMID 16925818]
2. activity of pole4.L [deletion mutation phenotypic: PMID 16925818]
   is causally upstream of, positive effect (+) DNA replication [deletion mutation phenotypic: PMID 16925818]

Gene products: pole3.L, pole4.L